FIP1L1: innate immunity interactions
Curated in InnateDB. Organism: Homo sapiens.

- APP physically associates with FIP1L1 (physical association). protein array, PMID 21832049